GEA2 (SGD:S000000748)
GO-CAM causal activity model. Organism: Saccharomyces cerevisiae S288C.

Annotated activities:
- GEA2 has guanyl-nucleotide exchange factor activity [PMID 10430582]
- GEA2 acts in retrograde vesicle-mediated transport, Golgi to endoplasmic reticulum [PMID 11294905]
- GEA2 acts in intra-Golgi vesicle-mediated transport [PMID 11493664]
- GEA2 acts in actin cytoskeleton organization [PMID 14668359]
- GEA2 acts in secretory granule organization [PMID 14734650]
- GEA2 acts in macroautophagy [PMID 20444982]
- GEA2 acts in endoplasmic reticulum to Golgi vesicle-mediated transport [PMID 11493664]
Other statements:
- GEA2 (located in Golgi cis cisterna) [PMID 11294905]
- GEA2 (located in cytosol) [PMID 26928762]